Operon: yqhG
Species: Escherichia coli K-12 MG1655
Database: RegulonDB 14.5
Location: 3157650-3158576, forward strand
Promoter sequences: the transcription start is the capital letter

Genes in order:
1. yqhG (b3013): DUF3828 domain-containing protein YqhG

Transcription units:
- yqhG, from promoter yqhGp, start -105 from yqhG, sequence taccggacttttcagaaatcatttattcccctcgcgtcccgcccgttgttactcttccttGttcaggaatgccaaatataa; activated by RcsB-BglJ. Weak evidence.
